Ethylene Chlorohydrin
organism not stated, Comparative Toxicogenomics Database, MeSH D005023

Interactions in context:
- [CYP2E1 protein results in increased metabolism of Vinyl Chloride] which results in increased abundance of Ethylene Chlorohydrin (PMID 26962056)
